References for The Hexameric Cyclic Helicate/(Fe(II))5-coordinated Pentafoil Knot (CHPK) Family (TC 1.D.143)
============================================================

August, D.P., S. Borsley, S.L. Cockroft, F. Della Sala, D.A. Leigh, and S.J. Webb. (2020). Transmembrane Ion Channels Formed by a Star of David [2]Catenane and a Molecular Pentafoil Knot. J. Am. Chem. Soc. 142: 18859-18865.
Huang, Y.G., S.Q. Wu, W.H. Deng, G. Xu, F.L. Hu, J.P. Hill, W. Wei, S.Q. Su, L.K. Shrestha, O. Sato, M.Y. Wu, M.C. Hong, and K. Ariga. (2017). Selective CO Capture and High Proton Conductivity of a Functional Star-of-David Catenane Metal-Organic Framework. Adv Mater 29:.
Leigh, D.A., R.G. Pritchard, and A.J. Stephens. (2014). A Star of David catenane. Nat Chem 6: 978-982.